MNXR183508: all-trans-polyprenyl-diphosphate:1,4-dihydroxy-2-naphthoate polyprenyltransferase

Reaction: (2E)-geranyl diphosphate (MNXM100) + 1,4-dihydroxy-2-naphthoate (MNXM552) = diphosphate (MNXM11) + CO2 (MNXM13) + Demethylmenaquinol (MNXM731618)
Not balanced or not checked.
Compounds:
- (2E)-geranyl diphosphate (MNXM100; chebi:58057), C10H17O7P2, charge -3, SMILES CC(C)=CCC/C(C)=C/COP(=O)([O-])OP(=O)([O-])[O-]
- 1,4-dihydroxy-2-naphthoate (MNXM552; chebi:11173), C11H7O4, charge -1, SMILES O=C([O-])C1=C(O)C2=C(C=CC=C2)C(O)=C1
- diphosphate (MNXM11; chebi:33019), HO7P2, charge -3, SMILES [H]OP(=O)([O-])OP(=O)([O-])[O-]
- CO2 (MNXM13; chebi:16526), CO2, charge 0, SMILES O=C=O
- Demethylmenaquinol (MNXM731618; seedM:cpd21089)

The same reaction in each source database:
- ModelSEED rxn40487 (all-trans-polyprenyl-diphosphate:1,4-dihydroxy-2-naphthoate polyprenyltransferase): 1-4-Dihydroxy-2-naphthoate + Polyprenyl diphosphate = CO2 + PPi + Demethylmenaquinol
